Reaction: ATP + alpha-D-Xylose <-> ADP + alpha-D-Xylose 1-phosphate (SABIO-RK)
MetaNetX Reaction: MNXR133862

Homo sapiens: ketohexokinase (EC 2.7.1.3), KHK (P50053). Source: The purification and properties of human liver ketohexokinase. A role for ketohexokinase and fructose-bisphosphate aldolase in the metabolic production of oxalate from xylitol (PMID 2996495).
  - ATP + alpha-D-Xylose => alpha-D-Xylose 1-phosphate + ADP; tissue liver; pH 7.5, 37 °C; specific enz. activity 4.167e-08 ± 2.833e-08 mol s^-1 g^-1, concentration(ATP) 0.015 M, Vmax 0.000155 katal g^-1, Km(alpha-D-Xylose) 0.006 M